MYB21, transcription factor MYB21 (Arabidopsis thaliana)
========================================================

Lipid-related gene in the LIPID MAPS Proteome Database (LMP011374). Gene ID 822401. UniProt Q9LK95.

Synonyms: ARABIDOPSIS THALIANA MYB DOMAIN PROTEIN 3; AT3G27812; ATMYB21; ATMYB3; myb domain protein 21; MYB21
Alternate names: transcription factor MYB21
Summary: Encodes a member of the R2R3-MYB transcription factor gene family. Induced by jasmonate. Involved in jasmonate response during stamen development.
Disruption Phenotype: Short anther filaments, delayed anther dehiscence and greatly reduced male fertility. Myb21 and myb24 double mutant is more severely sterile than myb21 mutant and has petals that just grew out of the sepals but ended at a lower level than the stigma. Myb21 and myb57 double mutant has an intermediate sterility phenotype and petals that grew to a final height parallel to the pistil. Myb21, myb24 and myb57 triple mutant has a strongly reduced fertility and an arrested growth of the petals that never grew out of the sepals. {ECO:0000269 PubMed:16805732, ECO:0000269 PubMed:19325888}.
Function: Transcription factor involved in photomorphogenesis in the light. May act downstream of the light receptor network and directly affects transcription of light-induced genes. In darkness, its probable degradation prevent the activation of light-induced genes. Required to activate expression of PAL. Acts redundantly with MYB24 and MYB57 to control stamen filament elongation in the late developed flowers. Contributes with MYB24 to induction of MYB108 by jasmonate. Repressed at the transcript levels by DELLA proteins. {ECO:0000269 PubMed:11967090, ECO:0000269 PubMed:16805732, ECO:0000269 PubMed:19091873, ECO:0000269 PubMed:19325888, ECO:0000269 PubMed:21447791}.
Induction: Up-regulated by jasmonate. {ECO:0000269 PubMed:16805732}.
Ptm: Probably ubiquitinated by COP1. Ubiquitination takes place in darkness and leads to its subsequent degradation, thereby preventing to activate photomorphogenesis signals (Probable). {ECO:0000305}.
Similarity: Contains 2 HTH myb-type DNA-binding domains. {ECO:0000255 PROSITE-ProRule:PRU00625}.
Subcellular Location: Nucleus {ECO:0000305}.
Subunit: Interacts (via N-terminus) with TIFY10A/JAZ1, TIFY5A/JAZ8 AND TIFY3A/JAZ11. {ECO:0000269 PubMed:21447791}.
Tissue Specificity: Mainly expressed in floral tissues. expressed in all four whorls of the flower, in the anther vascular tissue and in cells at the junction between anther and stamen filaments. Detected in the nectaries and ovules. {ECO:0000269 PubMed:16805732, ECO:0000269 PubMed:19325888, ECO:0000269 Ref.1}.
GO function: chromatin binding (IEA); DNA binding (IEA)
GO process: gibberellic acid mediated signaling pathway (IEP); jasmonic acid mediated signaling pathway (IEP); red, far-red light phototransduction (IEA); regulation of transcription, DNA-templated (IEA); response to jasmonic acid (IEP); stamen development (IMP); stamen filament development (IGI); transcription, DNA-templated (IEA)
GO component: nucleus (IEA)
Domains: Homeodomain-like; Myb domain; SANT/Myb domain